ERCC1+ERCC4
Organism: Homo sapiens
Identifier: complex of P07992_Q92889

Regulation collected from pathway and interaction resources:
SLX4 (Structure-specific endonuclease subunit SLX4) activates ERCC1+ERCC4 [SIGNOR; PMID 24726326]
USP45 (Ubiquitin carboxyl-terminal hydrolase 45) activates ERCC1+ERCC4 [SIGNOR; PMID 25538220]
Signalling regulators without a cited paper, each activates ERCC1+ERCC4: RPA1+RPA2+RPA3+RPA4 [KEGG-MEDICUS]
Binding partners, no direction known: MSH2 [SPIKE; PMID 14706347]

Intercellular roles and location: intracellular